Pathway figure: PA14 can utilize the PPP and its phosphoketolase to catabolize glucose to acetate
Paper: Pseudomonas aeruginosa relies on a phosphoketolase to support anaerobic survival under reductive stress. Richard D. Horak, et al. Mol Microbiol. 2026 May;125(5). PMC13033310, F2

Caption: PA14 can utilize the PPP and its phosphoketolase to catabolize glucose to acetate. (A) Abridged central carbon metabolism diagram of PA14 showing initial incorporation/assimilation of 1-13C1-glucose to acetate either via the EDP (glucose → 6P-gluconate → G3P + pyruvate) and lower EMPP (G3P → pyruvate → acetate) or via the PPP (glucose → glucose 6-P → fructose 6-P → X5P) and Xfp activity (X5P → G3P + acetyl-P → acetate). Acetate via the EDP and lower EMPP would be unlabeled while acetate via the PPP and Xfp could be labelled in the first position. Red dots represent 13C label. Black boxes = carbon from the 4,5,6 C atoms of 6P-gluconate. Red boxes = carbon from X5P.(B) Percent of 13C labelled acetate in the parent strain and xfp mutant during of anaerobic survival on 20 mM 1-13C1-glucose. (C) Relative abundance of acetate in the xfp mutant by day 3 of anaerobic survival on 20 mM glucose, normalized to the parent strain. (B,C) Points show individual biological replicates, n = 3. Grey = Δphz, blue = ΔphzΔxfp. (B) Bars show means of each group. (C) Bar shows mean of ΔphzΔxfp metabolite intensities normalized to the mean of Δphz levels. (A) PPP = pentose-phosphate pathway. DHAP = dihydroxyacetone phosphate. G3P = glyceraldehyde-3-phosphate. PEP = phosphoenolpyruvate. E4P = erythrose-4-phosphate. F6P = fructose-6-phosphate. X5P = xylulose-5-phosphate. R5P = ribose-5-phosphate. S7P = sedoheptulose-7-phosphate
